Mdga1 mouse PMID:29281813
GO-CAM causal activity model. Organism: Mus musculus.
Gene products: Mdga1

Activities:
1. activity of Mdga1 [PMID 29281813]
   is causally upstream of or within step 2 (inhibitory chemical synaptic transmission) [PMID 29281813]

2. inhibitory chemical synaptic transmission
   occurs in: CA1 pyramidal cell [PMID 29281813]; hippocampus [PMID 29281813]

3. activity of Mdga1 [PMID 29281813]
   is causally upstream of or within step 4 (long-term synaptic potentiation) [PMID 29281813]

4. long-term synaptic potentiation
   occurs in: hippocampus [PMID 29281813]

5. activity of Mdga1 [PMID 29281813]
   is causally upstream of or within learning or memory [PMID 29281813]

6. activity of Mdga1 [PMID 29281813]
   is causally upstream of or within regulation of synaptic plasticity [PMID 29281813]